Regulated entity: GAB1
Type: protein
Organism: Homo sapiens
Identifier: Q13480
Protein name: GRB2-associated-binding protein 1

Curated causal relations that act on it:
- GRB2 (Growth factor receptor-bound protein 2) up-regulates GAB1 by binding.
  Evidence (PMID 12766170; Homo sapiens; Grb2-associated binding (Gab) scaffolding/adapter proteins are a family of three members including mammalian Gab1, Gab2, and Gab3 that are highly conserved.): The gab1 docking protein forms a platform for the assembly of a multiprotein signaling complex downstream from receptor tyrosine kinases. In general, recruitment of gab1 occurs indirectly, via the adapter protein grb2
- EGFR (Epidermal growth factor receptor) up-regulates GAB1 by phosphorylation at Tyr406 (DASSQDCyDIPRAFP), Tyr659 (VADERVDyVVVDQQK), Tyr447 (SEELDENyVPMNPNS), Tyr285 (TEADGELyVFNTPSG), Tyr627 (KGDKQVEyLDLDLDS).
  Evidence (PMID 9890893; Homo sapiens, glioblastoma cell, A-431 cell): Gab-1 is a multisubstrate docking protein downstream in the signaling pathways of different receptor tyrosine kinases, including the epidermal growth factor receptor (egfr)the entire protein was phosphorylated by regfr at eight tyrosine residues (y285, y373, y406, y447, y472, y619, y657, and y689).
- EGFR (Epidermal growth factor receptor) up-regulates the activity of GAB1 by phosphorylation at Tyr589 (SHDSEENyVPMNPNL), Tyr307 (MRHVSISyDIPPTPG), Tyr373 (ASDTDSSyCIPTAGM), Tyr472 (EPIQEANyVPMTPGT).
  Evidence (PMID 9890893; Homo sapiens, glioblastoma cell, A-431 cell): Gab-1 is a multisubstrate docking protein downstream in the signaling pathways of different receptor tyrosine kinases, including the epidermal growth factor receptor (egfr)the entire protein was phosphorylated by regfr at eight tyrosine residues (y285, y373, y406, y447, y472, y619, y657, and y689).
  Evidence (PMID 10734310; in vitro): Gab1 is also phosphorylated in response to epidermal growth factor (egf) but is unable to induce tubule formation. nine tyrosines are phosphorylated by both receptors. Three of them (y307, y373, y407) bind phospholipase c-gamma (plc-gamma).
- ERK1/2 (protein family: MAPK3, MAPK1) up-regulates the activity of GAB1 by phosphorylation at Thr312 (ISYDIPPtPGNTYQI), Ser597 (VPMNPNLsSEDPNLF), Ser454 (YVPMNPNsPPRQHSS), Thr476 (EANYVPMtPGTFDFS).
  Evidence (PMID 15379552; Homo sapiens): Erk phosphorylation enhances hgf-dependent gab1/pi3k but inhibits egf-dependent gab1/pi3k association and activation implicates that mapk activation provides another specific regulatory mechanism which can result in divergent effects for distinct rtks.we identified four serine and two threonine residues that are phosphorylated by erk in vitro. Five of these phosphorylation sites (t312, s454, t476, s581, s597)
- Gbeta (protein family: GNB5, GNB3, GNB1, GNB2, GNB4) up-regulates the activity of GAB1 by phosphorylation.
  Evidence (PMID 15379552; Cricetulus griseus, CHO cell; inferred from 70% family members): Our results demonstrate that ERK1/2 phosphorylate Gab1 at six serine/threonine residues (T312, S381, S454, T476, S581, S597) in consensus motifs for MAP kinase phosphorylation.  serine and threonine phosphorylation are capable of modulating the initial signal
- INSR (Insulin receptor) up-regulates the activity of GAB1 by phosphorylation at Tyr242 (FFQQQMIyDSPPSRA), Tyr472 (EPIQEANyVPMTPGT), Tyr447 (SEELDENyVPMNPNS), Tyr659 (VADERVDyVVVDQQK), Tyr285 (TEADGELyVFNTPSG), Tyr627 (KGDKQVEyLDLDLDS), Tyr589 (SHDSEENyVPMNPNL), Tyr373 (ASDTDSSyCIPTAGM).
  Evidence (PMID 10978177; Mus musculus): HGab-1 was phosphorylated by IR at eight tyrosine residues (Y242, Y285, Y373, Y447, Y472, Y619, Y657, and Y689). t Gab-1 is the major binding partner of PI-3 kinase in 3T3L1 cells when stimulated with insulin
- MAPK1 (Mitogen-activated protein kinase 1) up-regulates the activity of GAB1 by phosphorylation at Ser381 (CIPTAGMsPSRSNTI), Thr312 (ISYDIPPtPGNTYQI), Ser567 (DSSRFPMsPRPDSVH), Ser454 (YVPMNPNsPPRQHSS), Ser551 (ELQAPVRsPITRSFA), Thr476 (EANYVPMtPGTFDFS).
  Evidence (PMID 15379552; Cricetulus griseus, CHO cell): Our results demonstrate that ERK1/2 phosphorylate Gab1 at six serine/threonine residues (T312, S381, S454, T476, S581, S597) in consensus motifs for MAP kinase phosphorylation.  serine and threonine phosphorylation are capable of modulating the initial signal
- MAPK3 (Mitogen-activated protein kinase 3) up-regulates the activity of GAB1 by phosphorylation at Ser381 (CIPTAGMsPSRSNTI), Ser551 (ELQAPVRsPITRSFA), Thr476 (EANYVPMtPGTFDFS), Ser567 (DSSRFPMsPRPDSVH), Thr312 (ISYDIPPtPGNTYQI), Ser454 (YVPMNPNsPPRQHSS).
  Evidence (PMID 15379552; Cricetulus griseus, CHO cell): Our results demonstrate that ERK1/2 phosphorylate Gab1 at six serine/threonine residues (T312, S381, S454, T476, S581, S597) in consensus motifs for MAP kinase phosphorylation.  serine and threonine phosphorylation are capable of modulating the initial signal
- MET (Hepatocyte growth factor receptor) up-regulates the activity of GAB1 by phosphorylation at Tyr659 (VADERVDyVVVDQQK), Tyr589 (SHDSEENyVPMNPNL), Tyr627 (KGDKQVEyLDLDLDS), Tyr285 (TEADGELyVFNTPSG).
  Evidence (PMID 10734310; Homo sapiens, A-549 cell): Gab-1 is phosphorylated on the same residues by HGF and EGF receptors. Among 16 peptides only nine were phosphorylated by the EGF and HGF receptors, namely peptides containing the tyrosine residues 285, 307, 373, 407, 448, 473, 590, 628 and 660. we show that in the response to HGF or EGF, Gab1 is phosphorylated in vivo on the same residues. However, a sustained activation of signaling pathways downstream to Gab1 (as a result of its sustained phosphorylation) is achieved only in response to HGF.
- SRC (Proto-oncogene tyrosine-protein kinase Src) up-regulates the activity of GAB1 by phosphorylation at Tyr259 (ASVDSSLyNLPRSYS), Tyr373 (ASDTDSSyCIPTAGM), Tyr627 (KGDKQVEyLDLDLDS), Tyr317 (PPTPGNTyQIPRTFP).
  Evidence (PMID 19881549; Homo sapiens, HEK-293 cell): Using both mutagenesis and mass spectrometry approaches, y242, y259, y317, y373 and y627 of gab1 were identified to be phosphorylated by c-src a gab1 mutant with substitutions of the src phosphorylation sites failed to promote hgf-induced dna synthesis
- SRC (Proto-oncogene tyrosine-protein kinase Src) up-regulates GAB1 by phosphorylation at Tyr242 (FFQQQMIyDSPPSRA).
  Evidence (PMID 19881549; Homo sapiens): Using both mutagenesis and mass spectrometry approaches, y242, y259, y317, y373 and y627 of gab1 were identified to be phosphorylated by c-src a gab1 mutant with substitutions of the src phosphorylation sites failed to promote hgf-induced dna synthesis
- PTPN1 (Tyrosine-protein phosphatase non-receptor type 1) down-regulates the activity of GAB1 by dephosphorylation.
  Evidence (PMID 23521888; Homo sapiens): Since Gab1 is negatively regulated by PTP1B, a part of the retinal neuroprotective effect we have observed previously in PTP1B deficient mice could be contributed by Gab1 as well. The results indicate that PTP1B completely dephosphorylated Gab1 and the mutant protein failed to dephosphorylate Gab1 (Figure  xref C).
- PTPN11 (Tyrosine-protein phosphatase non-receptor type 11) down-regulates the activity of GAB1 by dephosphorylation at Tyr659 (VADERVDyVVVDQQK), Tyr589 (SHDSEENyVPMNPNL), Tyr627 (KGDKQVEyLDLDLDS).
  Evidence (PMID 11323411; Homo sapiens): These results suggest that Tyr(P)-627 and Tyr(P)-659 of Gab1 constitute a bisphosphoryl tyrosine-based activation motif (BTAM) that binds and activates SHP2. Thus, physical association of activated SHP2 with Gab1 is necessary and sufficient to mediate the ERK mitogen-activated protein kinase activation. Phosphopeptides derived from Gab1 were dephosphorylated by active SHP2 in vitro.
  Evidence (PMID 10068651; Homo sapiens): Tyrosine phosphorylation of gab2 was induced by stimulation through gp130, il-2r, il-3r, tpor, scfr, and tcr. Gab1 and gab2 were shown to be substrates for shp-2 in vitro.
- PTPN11 (Tyrosine-protein phosphatase non-receptor type 11) down-regulates GAB1 by dephosphorylation at Tyr627 (KGDKQVEyLDLDLDS), Tyr659 (VADERVDyVVVDQQK).
  Evidence (PMID 10068651; Homo sapiens): Tyrosine phosphorylation of gab2 was induced by stimulation through gp130, il-2r, il-3r, tpor, scfr, and tcr. Gab1 and gab2 were shown to be substrates for shp-2 in vitro.